Pathway: D-glycero-D-manno-heptose 7-phosphate biosynthesis
Organism: Syntrophotalea carbinolica (strain DSM 2380 / NBRC 103641 / GraBd1) (Pelobacter carbinolicus)

Class: Carbohydrate biosynthesis

Sub-pathway: D-glycero-alpha-D-manno-heptose 7-phosphate and D-glycero-beta-D-manno-heptose 7-phosphate from sedoheptulose 7-phosphate
Step 1 of 1: Phosphoheptose isomerase, gene gmhA (Pcar_1270), UniProt Q3A538, EC 5.3.1.28
  2 D-sedoheptulose 7-phosphate = D-glycero-alpha-D-manno-heptose 7-phosphate + D-glycero-beta-D-manno-heptose 7-phosphate [RHEA:27489]
  Cofactors: Zn(2+)
  Location: Cytoplasm
  Function: Catalyzes the isomerization of sedoheptulose 7-phosphate in D-glycero-D-manno-heptose 7-phosphate.
  Evidence for the pathway: by sequence model
